Probable palmitoyltransferase ZDHHC20 (gene ZDHHC20, UniProt Q0VC89, BMDBP00250)

Organism: Bos taurus
Type: enzyme
EC: 2.3.1.225, 2.3.1.-
General function: Involved in acyltransferase activity
Specific function: Catalyzes palmitoylation of Cys residues on target proteins. Catalyzes palmitoylation of Cys residues in the cytoplasmic C-terminus of EGFR, and modulates the duration of EGFR signaling by modulating palmitoylation-dependent EGFR internalization and degradation. Has a preference for acyl-CoA with C16 fatty acid chains. Can also utilize acyl-CoA with C14 and C18 fatty acid chains.

Associated metabolites
Palmityl-CoA